Reaction: Phosphatidylcholine(14:0/20:3(8Z,11Z,14Z)) (MNXM1093712) + 2 Ferrocytochrome b5 (MNXM726614) + O2 (MNXM735438) = Phosphatidylcholine(14:0/20:4(5Z,8Z,11Z,14Z)) (MNXM1093713) + 2 Ferricytochrome b5 (MNXM726596) + 2 H2O (WATER)
Not balanced or not checked.

The same reaction in each source database:
- BiGG: 2 H2O H2O + 2 Ferricytochrome b5 + Phosphatidylcholine(14:0/20:4(5Z,8Z,11Z,14Z)) = 2 H+ + O2 O2 + 2 Ferrocytochrome b5 + Phosphatidylcholine(14:0/20:3(8Z,11Z,14Z))

Names: Delta 5 desaturase (14:0/20:4(5z,8Z,11Z,14Z))(PC sn-2)

Source identifiers: BiGG PCD5DS_MYRS_ARA_sn2_c
MetaNetX MNXR160345
